Main mechanism of elabela
Role and therapeutic potential of elabela in renal disease: from molecular mechanisms to clinical applications. Anni Li, et al. Endocr Connect. 2025 Dec;14(12). PMC12927460, F3

The main mechanism of elabela. (A) The role of elabela in the PI3K/Akt/mTOR signaling pathway. ELA activates the APJ receptor to trigger the PI3K/Akt/mTOR pathway. This cascade promotes endothelial cell (EC) function, cell survival and proliferation, and regulates cell growth and metabolism, while inhibiting pro-apoptotic factors to delay DKD progression. (B) The role of elabela in the MAPK/ERK signaling pathway. ELA-APJ activation drives the MAPK/ERK pathway via G-protein and Ras/Raf/MEK/ERK signaling. Phosphorylated ERK transfers to the nucleus to affect transcription factors (e.g., ELK1), reducing cell apoptosis and retarding DKD progression. (C) The role of elabela in the autophagy pathway. ELA modulates autophagy via APJ-mediated regulation of mTORC1 and AMPK. It promotes autophagy (via TFEB and autophagy-related factors) and maintains energy homeostasis, supporting long-term cell function. (D) The role of elabela in the renin-angiotensin system. ELA acts on APJ to reduce local AngII and inhibit the renin-angiotensin system. This suppresses AngII-AT1R binding, exerting anti-inflammatory and anti-fibrotic effects to protect renal tubular cells. PI3K: phosphatidylinositol 3-kinase; PIP3: phosphatidylinositol (3,4,5)-trisphosphate; AKT: serine/threonine kinase; mTORC1: mechanistic target of rapamycin complex 1; mTORC2: mechanistic target of rapamycin complex 2; mTOR: mechanistic target of rapamycin; TSC2: tuberous sclerosis complex 2; AMPK: AMP-activated protein kinase; TFEB: transcription factor EB; LC3: microtubule-associated protein 1A/1B-light chain 3; ATG5: autophagy-related 5; ATG7: autophagy-related 7; ATG: autophagy-related protein; Bcl2: B-cell lymphoma 2; ULK1: Unc-51-like autophagy activating kinase 1; PINK1: PTEN-induced kinase 1; Raf: rapidly accelerated fibrosarcoma; MEK1: mitogen-activated protein kinase kinase 1; MEK2: mitogen-activated protein kinase kinase 2; ERK1: extracellular signal-regulated kinase 1; ERK2: extracellular signal-regulated kinase 2; ELK1: ETS-like protein 1; C-FOS: FBJ osteosarcoma oncogene; C-Jun: jun proto-oncogene; AT1R: angiotensin II receptor type 1; Ang II: angiotensin II

Text mining of the figure suggests these Homo sapiens genes: MTOR, RAN, TSC2, TFEB, FOS
